Pathway figure: Potential and confirmed phenotypic features of C9orf72 HRE-associated microglia in FTLD/ALS
Paper: Astrocytes and Microglia as Potential Contributors to the Pathogenesis of C9orf72 Repeat Expansion-Associated FTLD and ALS. Hannah Rostalski, et al. Front Neurosci. 2019;13:486. PMC6529740, Figure 2
Text mining of the figure suggests these Homo sapiens genes: RAN, C9orf72, C1QB, TYROBP, TREM2, CD68

Caption: Potential and confirmed phenotypic features of C9orf72 HRE-associated microglia in FTLD/ALS. Features detected in the microglia of FTLD or ALS patient post-mortem brain are indicated in bold text. The presence of the typical C9-HRE-associated pathological hallmarks, which have previously been observed mainly in neurons, as well as other potential mechanisms, which still need to be confirmed in human patient microglia, are indicated with a question mark. Directions of sequential events are visualized with arrows. Steps requiring intracellular or intercellular translocation of molecules are indicated by dashed arrows. The different events are indicated by numbers as follows: (1) C9-HRE-containing RNA might be transcribed in microglia, forming intranuclear sense and antisense RNA foci, which may disturb RNA metabolism. (2) C9-HRE-containing RNA might be translocated into the cytosol of microglia, where it could undergo RAN translation creating potentially toxic DRPs. (3) DRPs might also be transmitted from other cell types, such as neurons, to microglia. (4) Potential disturbances in RNA metabolism as well as DRP toxicity might lead to TDP-43 pathology, which in turn could lead to defects in RNA processing in microglia. (5) Expression of poly-GA in combination with enhanced TDP-43 phosphorylation (p-TDP-43) or poly-GR expression alone in neurons might lead to downstream signals, which are recognized by adjacent microglia, leading first to enhanced CD68 and later Iba1 expression. (6) CD68 could serve as a receptor on the cell surface or localize in lysosomes. (7) Downregulation of C9orf72 might increase TREM2 and TYROBP expression, which might be a sign of M2 microglial phenotype switching and result in increased phagocytic activity. (8) Microglial C3ar1 and C1qb expression might be increased through decreased expression of C9orf72 and lead to enhanced synaptic pruning. (9) Decreased C9orf72 expression might disturb autophagy pathway, resulting in p62 accumulation and enlarged lysosomes in microglia. C1qb, complement subcomponent C1q chain B; C3ar1, complement C3a Receptor 1; CD68, cluster of differentiation 68; DRP, dipeptide repeat protein; HRE, hexanucleotide repeat expansion; Iba1, ionized calcium-binding adapter molecule 1; RAN, repeat-associated non-AUG; TDP-43, Transactive response DNA binding protein 43; TREM2, Triggering receptor expressed on myeloid cells 2; TYROBP, tyrosine kinase binding protein.
